# Oleanolic acid
KEGG compound C17148
Also called: 3beta-Hydroxyolean-12-en-28-oic acid; Astrantiagenin C; Caryophyllin; Oleanolate

Properties:
  Formula: C30H48O3
  Exact mass: 456.3603
  Mol weight: 456.70

Reactions:
  Oleanolic aldehyde + Oxygen + [Reduced NADPH---hemoprotein reductase] <=> Oleanolic acid + [Oxidized NADPH---hemoprotein reductase] + H2O (R10923, EC 1.14.14.126, 1.14.13.201)
  beta-Amyrin + 3 Oxygen + 3 [Reduced NADPH---hemoprotein reductase] <=> Oleanolic acid + 3 [Oxidized NADPH---hemoprotein reductase] + 4 H2O (R10924, EC 1.14.14.126, 1.14.13.201)
  UDP-glucose + Oleanolic acid <=> UDP + Oleanolate 3-O-beta-D-glucoside (R12389, EC 2.4.1.368)
  Oleanolic acid <=> Echinocystic acid (R13149)

Pathways:
  Biosynthesis of various plant secondary metabolites (map00999)
  Metabolic pathways (map01100)
  Biosynthesis of secondary metabolites (map01110)

Modules:
  QS-7 biosynthesis, 2,3-epoxysqualene => QS-7 (M00971)

Classification:
  Lipids > PR  Prenol lipids > PR01 Isoprenoids > PR0106 C30 isoprenoids (triterpenes) > PR010615 Oleanane triterpenoids
  Phytochemical compounds > Terpenoids > Triterpenoids (C30) > Oleananes

Cross-references:
  CAS: 508-02-1
  PubChem: 96023600
  ChEBI: 37659
  LIPIDMAPS: LMPR0106150004
  KNApSAcK: C00019064
  J-GLOBAL: J6.235I
